Colforsin
Oryctolagus cuniculus, Comparative Toxicogenomics Database, MeSH D005576

Colforsin results in increased activity of protein:
- CFTR (PMID 15140627)
